A KEGG ortholog group

Functional classification
KEGG Orthology (KO) > Brite Hierarchies > Protein families: genetic information processing > Membrane trafficking
Membrane trafficking > Endoplasmic reticulum (ER) - Golgi transport > Others > YIPF proteins

Name of this ortholog: protein YIPF3
KEGG ortholog K22941
Symbol: YIPF3, KLIP1

Genes in model organisms
Homo sapiens (human): YIPF3
Mus musculus (house mouse): Yipf3
Caenorhabditis elegans (nematode): Y53C12A.3
Rattus norvegicus (rat): Yipf3
Danio rerio (zebrafish): yipf3

Cross-references
TC: 9.B.135.2

References
Prost S et al. Characterization of a novel hematopoietic marker expressed from early embryonic hematopoietic stem cells to adult mature lineages. Blood Cells Mol Dis 29:236-48 (2002) PMID:12490290
